HEMGN: innate immunity interactions
Curated in InnateDB. Organism: Homo sapiens.

CTBP1 interacts with HEMGN (physical association). coimmunoprecipitation, epithelial cell, embryonic kidney cell line, PMID 21988832; affinity chromatography technology, PMID 21988832